# vadimezan
Type: chemical
Organism: Homo sapiens
Identifier: CHEBI:75934

Targets:
vadimezan (chemical) down-regulates NQO1 by chemical inhibition. Other